VOPP1 (vesicular, overexpressed in cancer, prosurvival protein 1)
Signalling relations curated in SPIKE. Organism: Homo sapiens.

- Interacts with: ADRB1 [PMID 15086532]; SNAPIN (Y2H) [PMID 16169070]; GLYAT (Y2H) [PMID 16169070]; OPRK1 [PMID 15086532]; OPRL1 [PMID 15086532]; C8orf33 (Y2H) [PMID 16169070]; OPRM1 [PMID 15086532]; OPRD1 [PMID 15086532]; LAMTOR5 (Y2H) [PMID 16169070]; PBK (Y2H) [PMID 16169070]; MAP7D1 (Y2H) [PMID 16169070]; MTF2 (Y2H) [PMID 16169070]; CRIP2 (Y2H) [PMID 16169070]; STMN2 (Y2H) [PMID 16169070]; OFD1 (Y2H) [PMID 16169070]; GPRASP1 [PMID 15086532]; TAC3 (Y2H) [PMID 16169070]; PFDN1 (Y2H) [PMID 16169070]